5-FU (cpd04810) in ModelSEED biochemistry

formula C4H3FN2O2, charge 0, mass 130.0; SMILES O=c1[nH]cc(F)c(=O)[nH]1; InChIKey GHASVSINZRGABV-UHFFFAOYSA-N

Synonyms: 5-Fluorouracil; 5-fluorouracil; Fluorouracil

KEGG C07649; MetaCyc CPD0-1327; BiGG 5flura

Formed in:
- Phosphate + Doxifluridine <=> 5-FU + 5-Deoxyribose-1-phosphate (rxn11750, EC 2.4.2.4)
- Tegafur => 5-FU (rxn11753, EC 1.14.14.1)
- O2 + Tegafur + Reduced flavoprotein <=> H2O + 5-FU + Oxidized flavoprotein + Succindialdehyde (rxn12024, EC 1.14.14.1)
- 5-FU [outside] <=> 5-FU [inside] (rxn34419)
- O2 + 2 H+ + Tegafur + Reduced flavoprotein (cytochrome P-450) <=> H2O + 5-FU + Succindialdehyde + Oxidized flavoprotein (cytochrome P-450) (rxn34694)
- H2O + H+ + 5-FC <=> NH3 + 5-FU (rxn43783)
Consumed in:
- NADPH + H+ + 5-FU => NADP + 5-Fluorodihydrouracil (rxn11754, EC 1.3.1.2)
- Ribose 1-phosphate + 5-FU <=> Phosphate + 5-Fluorouridine (rxn11757, EC 2.4.2.3)
- deoxyribose-1-phosphate + 5-FU <=> Phosphate + Floxuridine (rxn11758, EC 2.4.2.4)
- PRPP + 5-FU <=> PPi + 5-Fluorouridine monophosphate (rxn11759, EC 2.4.2.10)